Organism: Beijerinckia indica subsp. indica (strain ATCC 9039 / DSM 1715 / NCIMB 8712)

Sub-pathway: dimethylallyl diphosphate from (2E)-4-hydroxy-3-methylbutenyl diphosphate
Step 1 of 1: 4-hydroxy-3-methylbut-2-enyl diphosphate reductase, gene ispH (Bind_1904), UniProt B2IED0, EC 1.17.7.4
  isopentenyl diphosphate + 2 oxidized [2Fe-2S]-[ferredoxin] + H2O = (2E)-4-hydroxy-3-methylbut-2-enyl diphosphate + 2 reduced [2Fe-2S]-[ferredoxin] + 2 H(+) [RHEA:24488]
  dimethylallyl diphosphate + 2 oxidized [2Fe-2S]-[ferredoxin] + H2O = (2E)-4-hydroxy-3-methylbut-2-enyl diphosphate + 2 reduced [2Fe-2S]-[ferredoxin] + 2 H(+) [RHEA:24825]
  Cofactors: [4Fe-4S] cluster
  Evidence for the pathway: by sequence model

Pathway: dimethylallyl diphosphate biosynthesis (isoprenoid biosynthesis) in Beijerinckia indica subsp. indica (strain ATCC 9039 / DSM 1715 / NCIMB 8712).
